atrial natriuretic peptide receptor 2
KEGG ortholog K12324
Symbol: NPR2, ANPRB
EC: 4.6.1.2

Reactions catalysed
- GTP <=> 3',5'-Cyclic GMP + Diphosphate (R00434)

Pathways
- Purine metabolism (map00230)
- Metabolic pathways (map01100)
- cGMP-PKG signaling pathway (map04022)
- Hormone signaling (map04081)
- Vascular smooth muscle contraction (map04270)
- Oxytocin signaling pathway (map04921)

Diseases
- Acromesomelic dysplasia, Maroteaux type (H00470)
- Acromesomelic dysplasia (H02543)
- Miura-type epiphyseal chondrodysplasia (H02679)
- Short stature with nonspecific skeletal abnormalities (H02681)

Functional classification
- KEGG Orthology (KO) > Brite Hierarchies > Protein families: metabolism > Protein kinases
- Enzymes > 4. Lyases > 4.6  Phosphorus-oxygen lyases > 4.6.1  Phosphorus-oxygen lyases (only sub-subclass identified to date) > 4.6.1.2  guanylate cyclase
- Protein kinases > Serine/threonine kinases: Other > RGC family [OT]

Genes in model organisms
- Homo sapiens (human): NPR2
- Mus musculus (house mouse): Npr2
- Rattus norvegicus (rat): Npr2
- Danio rerio (zebrafish): npr2, 100333871

Cross-references
- GO: 0004383

References
- Rehemudula D et al. Structure of the type B human natriuretic peptide receptor gene and association of a novel microsatellite polymorphism with essential hypertension. Circ Res 84:605-10 (1999) doi:10.1161/01.res.84.5.605
